Polypeptide chain elongation in Rickettsia canadensis (strain McKiel)

Class: Protein biosynthesis

Member: Elongation factor P, gene efp (A1E_01375), UniProt A8EXY7
  Location: Cytoplasm
  Function: Involved in peptide bond synthesis. Stimulates efficient translation and peptide-bond synthesis on native or reconstituted 70S ribosomes in vitro. Probably functions indirectly by altering the affinity of the ribosome for aminoacyl-tRNA, thus increasing their reactivity as acceptors for peptidyl transferase.
  Evidence for the pathway: by sequence model
